p-Dimethylaminoazobenzene
Mus musculus, Comparative Toxicogenomics Database, MeSH D004124

P-Dimethylaminoazobenzene results in decreased activity of protein:
- Cat (PMID 21376788)
